CellML model, repository ModelEngineering/ExplorerSB: Modelling the Insulin-Glucose Feedback System: The Significance of Pulsatile Insulin Secretion

Publication: PMID 11082306

This model runs in OpenCell and COR to recreate the published results (Figure 1). The units are consistent throughout. This describes the original Insulin-Glucose feedback model described in equations 1-11.
ABSTRACT: A mathematical model of the insulin-glucose feedback regulation in man is used to examine the effects of an oscillatory supply of insulin compared to a constant supply at the same average rate. We show that interactions between the oscillatory insulin supply and the receptor dynamics can be of minute significance only. It is possible, however, to interpret seemingly conflicting results of clinical studies in terms of their different experimental conditions with respect to the hepatic glucose release. If this release is operating near an upper limit, an oscillatory insulin supply will be more efficient in lowering the blood glucose level than a constant supply. If the insulin level is high enough for the hepatic release of glucose to nearly vanish, the opposite effect is observed. For insulin concentrations close to the point of inflection of the insulin-glucose dose-response curve an oscillatory and a constant insulin infusion produce similar effects.
The original paper reference is cited below:
Modelling the Insulin-Glucose Feedback System: The Significance of Pulsatile Insulin Secretion, Iva Marija Tolic, Erik Mosekilde and Jeppe Sturis, 2000, Journal of Theoretical Biology, 207, 361-375. PubMed ID: 11082306

Component environment
  values: Vp = 3 l, Vi = 11 l, Vg = 10 l, E = 0.2 l per min
Component plasma_insulin
  values: Ip = 93.3644 mU, tp = 6 min, Rm = 210 mU per min, C1 = 2000 mg per l, a1 = 300 mg per l
  d(Ip)/dtime = f1_G - (E * (Ip / Vp - Ii / Vi) + Ip / tp)
  Ip_conc = Ip / Vp
  f1_G = Rm / (1 + exp((C1 - G / Vg) / a1))
Component intercellular_insulin
  values: Ii = 243.287 mU, ti = 100 min
  d(Ii)/dtime = E * (Ip / Vp - Ii / Vi) - Ii / ti
  Ii_conc = Ii / Vi
Component glucose
  values: G = 12342.6 mg, Gin = 216 mg per min, C2 = 144 mg per l, C3 = 1000 mg per l, C4 = 80 mU per l, C5 = 26 mU per l, U0 = 40 mg per min, Um = 940 mg per min, Ub = 72 mg per min, beta = 1.77, Rg = 180 mg per min, alpha = 0.29 l per mU
  d(G)/dtime = Gin + f5_x3 + -(f2_G + f3_G * f4_Ii)
  G_conc = G / (Vg * 10)
  f2_G = Ub * (1 - exp((-G) / (C2 * Vg)))
  f3_G = G / (C3 * Vg)
  f4_Ii = U0 + (Um - U0) / (1 + exp((-beta) * ln(Ii / C4 * (1 / Vi + 1 / (E * ti)))))
  f5_x3 = Rg / (1 + exp(alpha * (x3 * 1 / Vp - C5)))
Component delay
  values: x3 = 104.588 min, td = 36 min, x1 = 110.42 min, x2 = 112.76 min
  d(x1)/dtime = 3 / td * (Ip / 1 - x1)
  d(x2)/dtime = 3 / td * (x1 - x2)
  d(x3)/dtime = 3 / td * (x2 - x3)